CHRM1: innate immunity interactions
Curated in InnateDB. Organism: Homo sapiens.

CHRM1 interacts with GPRASP1 (physical association). pull down, PMID 15452121
SNX1 interacts with CHRM1 (physical association). pull down, PMID 15452121